Text mining of the figure suggests these Homo sapiens genes: COL1A1, RUNX2, ACSL4, GPX4

Caption: Overview of the pathway involved in FA's effect on HGHF‐induced ferroptosis in BMSCs. FA intervention mitigates HGHF‐induced ferroptosis in bone mesenchymal stem cells (BMSCs) by reducing ROS accumulation and enhancing mitochondrial function. This process enhances T2DOP bone microarchitecture primarily by activating the Nrf2/GPX4 signaling pathway
Paper: Forsythiaside A Suppresses Ferroptosis and Mitigates Type 2 Diabetes Osteoporosis Through the NRF2/GPX4 Axis. Yi‐xun Huang, et al. Food Sci Nutr. 2025 Oct;13(10). PMC12479373, F9
Pathway figure: Pathway involved in FA's effect on HGHF‐induced ferroptosis in BMSCs
